Reaction: [phosphatase 2A protein]-C-terminal L-leucine (MNXM1090423) + methanol (MNXM729799) = [phosphatase 2A protein]-C-terminal L-leucine methyl ester (MNXM1090424) + H2O (WATER)
Not balanced or not checked.
Compounds:
- [phosphatase 2A protein]-C-terminal L-leucine (MNXM1090423; rheaG:12134)
- methanol (MNXM729799; chebi:17790), CH4O, charge 0, SMILES [H]OC([H])([H])[H]
- [phosphatase 2A protein]-C-terminal L-leucine methyl ester (MNXM1090424; rheaG:12135)
- H2O (WATER; mnx:WATER), H2O, charge 0, SMILES [H]O[H]

The same reaction in each source database:
- Rhea: [phosphatase 2A protein]-C-terminal L-leucine methyl ester + H2O = [phosphatase 2A protein]-C-terminal L-leucine + methanol + H(+)

Names: protein phosphatase methylesterase-1
EC numbers: 3.1.1.89 (protein phosphatase methylesterase-1)
Source identifiers: Rhea 48548
MetaNetX MNXR169240
